Various regulatory mechanisms of MALAT1 in different diabetes-related complications
MALAT1 as a Diagnostic and Therapeutic Target in Diabetes-Related Complications: A Promising Long-Noncoding RNA. Leila Elmi Abdulle, et al. Int J Med Sci. 2019;16(4):548-555. PMC6535662, Figure 1

Various regulatory mechanisms of MALAT1 in different diabetes-related complications. (A) Hyperglycaemia-induced MALAT1 trigger an inflammatory response in microglial cells via activation of MyD88 signalling leading to ischemic reperfusion injury. (B) MALAT1 recruits PRC2 to bind anti-inflammatory gene promoter which suppresses its transcription and subsequently increases inflammatory response leading to retinopathy. (C) Hyperglycaemia induces Sp1 protein binding to the MALAT1 promoter gene increasing MALAT1 expression, increased MALAT1 activates p38MAPK pathway causing apoptosis and oxidative stress leading to cataract formation. (D) MALAT1 inhibits miR-23 which in turn increases ELAVL1 and NLRP3 leading to atherosclerosis. (E) Hyperglycaemia promotes MALAT1 levels which trigger inflammatory cytokines TNF-α, IL-1β and IL-6 leading to inflammation and cardiomyopathy. (F) MALAT1 promotes cxcl5 chemokine via cxcl5 gene transcript which triggers inflammation, fibrosis and NASH. (G) MALAT1 decreases α-SMA, SM myosin heavy chain diminishes contractility leading to gastroparesis. (H) MALAT1 antagonized the effect of miR-23 on its target ELAVL1, NLRP3 promoting pyroptosis and diabetic nephropathy.

Candidate Homo sapiens genes, from OCR of the figure and alias matching: SP1, MALAT1, MYD88, NLRP3, ELAVL1, CTNNB1
